Ficusin (cpd06200) in ModelSEED biochemistry

formula C11H6O3, charge 0, mass 186.0; SMILES O=c1ccc2cc3ccoc3cc2o1; InChIKey ZCCUUQDIBDJBTK-UHFFFAOYSA-N

Synonyms: 3-(6-hydroxy-5-benzofuranyl)-2-propenoic acid delta-lactone; 6,7-furanocoumarin; 6-hydroxy-5-benzofuranacrylic acid delta-lactone; 6-hydroxy-5-benzofuranacrylic acid gamma-lactone; 7H-Furo[3,2-g][1]benzopyran-7-one; 7H-furo[3,2-g][1]benzopyran-7-one; 7H-furo[3,2-g]chromen-7-one; Manaderm

KEGG C09305; MetaCyc PHYTOALEXIN-CMPD; ChEBI 27616

Formed in:
- NADPH + O2 + H+ + Marmesin => 2 H2O + NADP + Acetone + Ficusin (rxn11741, EC 1.14.13.102)
- O2 + Marmesin + Reduced flavin <=> 2 H2O + H+ + Acetone + Ficusin + Flavin (rxn46202, EC 1.14.14.141)
- O2 + Marmesin + reduced [NADPH--hemoprotein reductase] <=> 2 H2O + H+ + Acetone + Ficusin + oxidized [NADPH--hemoprotein reductase] (rxn49272)
Consumed in:
- NADPH + O2 + Ficusin => H2O + NADP + Bergaptol (rxn24880)
- Ficusin <=> 8-hydroxyfuranocoumarin (rxn28477)
- O2 + Ficusin + reduced [NADPH--hemoprotein reductase] <=> H2O + H+ + Xanthotoxol + oxidized [NADPH--hemoprotein reductase] (rxn56548)